Mancinellin
KEGG compound C09127

## Properties
Formula: C36H52O8
Exact mass: 612.3662
Mol weight: 612.79

## Classification
Phytochemical compounds > Terpenoids > Diterpenoids (C20) > Tiglianes

## Cross-references
CAS: 57672-76-1
PubChem: 11319
ChEBI: 6679
KNApSAcK: C00003451
NIKKAJI: J12.725F
